SH3TC2-DT (Homo sapiens): relations recorded in Comparative Toxicogenomics Database

SH3TC2-DT is affected by BKM120 [PMID 36139627]; S-(1,2-dichlorovinyl)-L-cysteine [PMID 35811015]; gold molecular entity [PMID 34973136]; lipopolysaccharide [PMID 35811015]; sotorasib [PMID 36139627]; titanium dioxide [PMID 34973136]; trametinib [PMID 36139627].